3-methylbenzyl alcohol
Rattus norvegicus, Comparative Toxicogenomics Database, MeSH C042289

3-methylbenzyl alcohol results in decreased activity of protein:
- Cyp2b1, Cyp4b1 (PMID 12791539)
